unm_swuv42b (ZFIN:ZDB-GENE-150729-4)
GO-CAM causal activity model. Organism: Danio rerio.

Annotated activities:
- ZDB-GENE-150729-4 acts causally upstream of or within liver development [PMID 25824031]